4-hydroxyphenylpyruvate dioxygenase
Class: enzyme
Family: Oxidoreductases
Genes: human HPD; mouse Hpd; rat Hpd

Ligands:
1. Approved drug: nitisinone (inhibitor, inhibition; pIC50 7.4; pig; PMID 10853644)